MNXR168236: peptide chain release factor N(5)-glutamine methyltransferase

Reaction: L-glutaminyl-[peptide chain release factor] (MNXM1090008) + S-adenosyl-L-methionine (MNXM1363767) = N(5)-methyl-L-glutaminyl-[peptide chain release factor] (MNXM1090009) + S-adenosyl-L-homocysteine (MNXM1102167)
Not balanced or not checked.
Compounds:
- L-glutaminyl-[peptide chain release factor] (MNXM1090008; rheaG:10271)
- S-adenosyl-L-methionine (MNXM1363767; chebi:59789), C15H23N6O5S, charge 1, SMILES C[S+](CC[C@H]([NH3+])C(=O)[O-])C[C@H]1O[C@@H](N2C=NC3=C2N=CN=C3N)[C@H](O)[C@@H]1O
- N(5)-methyl-L-glutaminyl-[peptide chain release factor] (MNXM1090009; rheaG:10272)
- S-adenosyl-L-homocysteine (MNXM1102167; chebi:57856), C14H20N6O5S, charge 0, SMILES NC1=NC=NC2=C1N=CN2[C@@H]1O[C@H](CSCC[C@H]([NH3+])C(=O)[O-])[C@@H](O)[C@H]1O
EC numbers: 2.1.1.297 (peptide chain release factor N(5)-glutamine methyltransferase)

The same reaction in each source database:
- Rhea 42896: L-glutaminyl-[peptide chain release factor] + S-adenosyl-L-methionine = N(5)-methyl-L-glutaminyl-[peptide chain release factor] + S-adenosyl-L-homocysteine + H(+)
